Type: synthetic organic

Targets:
AMY1 receptor [CALCR|RAMP1] (antagonist; pKB 7.5; human; PMID 16959943)
CGRP receptor [CALCRL|RAMP1] (antagonist; pKi 10.7-11.0; human; PMID 11847213, 10711339, 12970090, 16959943, 24405707)

Ligand: olcegepant